Organism: Homo sapiens
Source: OmniPath curated transcription factor targets

Targets, with the resources that list them (1):
- NPPA (natriuretic peptide A): CollecTRI, SIGNOR, TRRUST; PMID 18273862

Transcription factor: ANKRD1 (ankyrin repeat domain 1)
